Caption: Schematic diagram of flavonoids preventing and treating vasospasm by regulating oxidative stress and SPC-induced signaling pathways
Paper: Potential of functional flavonoids in targeting vasospasm through modulation of oxidative stress and SPC-induced signaling pathways. Ying Zhang, et al. Front Pharmacol. 2025;16(NA). PMC12187668, F4
Pathway figure: Of functional flavonoids in targeting vasospasm through modulation of oxidative stress and SPC-induced signaling pathways
